OR2H2 (Homo sapiens): relations recorded in Comparative Toxicogenomics Database

OR2H2 is affected by Resveratrol [PMID 23557933]; amphotericin B [PMID 28534445]; benzo[a]pyrene [PMID 27901495]; crocidolite asbestos [PMID 17331233]; paracetamol [PMID 22230336]; sulforaphane [PMID 26833863]; valproic acid [PMID 25979313].